Organism: Homo sapiens

Regulation collected from pathway and interaction resources:
- RARA (Retinoic acid receptor alpha) acts on [this gene product] [SPIKE; PMID 16081280]
- hsa-miR-7-5p targets the mRNA of [this gene product] [miRTarBase; PMID 22768238]
- Binding partners, no direction known: CTBP2 [HuRI, IntAct; PMID 25416956, 32296183]; TRIM23 [HuRI, InnateDB, IntAct; PMID 25416956, 32296183]

Intercellular roles and location: intracellular

Target: HOXB5
Identifier: P09067
Protein name: Homeobox protein Hox-B5